MNXR169657: reaction in the MetaNetX namespace

Reaction: (9Z)-octadecenoate (MNXM1364393) + L-phenylalanine (MNXM741664) = N-(9Z-octadecenoyl)-L-phenylalanine (MNXM63926) + H2O (WATER)
Mass and charge balanced.
Compounds:
- (9Z)-octadecenoate (MNXM1364393; chebi:30823), C18H33O2, charge -1, SMILES CCCCCCCC/C=C\CCCCCCCC(=O)[O-]
- L-phenylalanine (MNXM741664; chebi:58095), C9H11NO2, charge 0, SMILES [NH3+][C@@H](CC1=CC=CC=C1)C(=O)[O-]
- N-(9Z-octadecenoyl)-L-phenylalanine (MNXM63926; chebi:134020), C27H42NO3, charge -1, SMILES CCCCCCCC/C=C\CCCCCCCC(=O)N[C@@H](CC1=CC=CC=C1)C(=O)[O-]
- H2O (WATER; mnx:WATER), H2O, charge 0, SMILES [H]O[H]

The same reaction in each source database:
- Rhea 51300: L-phenylalanine + (9Z)-octadecenoate = N-(9Z-octadecenoyl)-L-phenylalanine + H2O
